Reactions of EC class 2.2.1 outside named pathways (BKMS-react)

1. 3-hydroxybutan-2-one + D-ribose 5-phosphate = acetaldehyde + 1-deoxy-D-altro-heptulose 7-phosphate
   enzyme: acetoin-ribose-5-phosphate transaldolase (EC 2.2.1.4)
   note: natural substrates
   ids: KEGG R02345; MetaCyc 2.2.1.4-RXN; BRENDA BR43960
2. 2-oxopropanal + D-fructose 1-phosphate = D-glyceraldehyde + 1-deoxy-D-threo-hexo-2,5-diulose 6-phosphate
   enzyme: 6-deoxy-5-ketofructose 1-phosphate synthase (EC 2.2.1.11)
   note: natural substrates
   ids: MetaCyc RXN-13144; BRENDA BR50118
3. hydroxypyruvate + formaldehyde = CO2 + dihydroxyacetone
   enzyme: formaldehyde transketolase (EC 2.2.1.3)
   note: natural substrates
   ids: MetaCyc RXN-21040; BRENDA BS320218
4. dihydroxyacetone + D-glyceraldehyde 3-phosphate = D-fructose 6-phosphate
   enzyme: transaldolase (EC 2.2.1.2)
   note: natural substrates
   ids: MetaCyc RXN0-313; BRENDA BS397005,BS420607
5. pyruvate + (3E)-4-phenylbut-3-en-2-one = (3R)-3-phenylhexane-2,5-dione + CO2
   enzyme:  (EC 2.2.1); 3-acetyloctanal synthase (EC 2.2.1.12)
   note: natural substrates
   ids: MetaCyc RXN-15772; BRENDA BS430663
6. pyruvate + (3E)-non-3-en-2-one = (3S)-3-pentylhexane-2,5-dione + CO2
   enzyme:  (EC 2.2.1); 3-acetyloctanal synthase (EC 2.2.1.12)
   note: natural substrates
   ids: MetaCyc RXN-15770; BRENDA BS430664
7. pyruvate + (2E)-3-(2-hydroxyphenyl)-1-phenylprop-2-en-1-one = (3R)-3-(2-hydroxyphenyl)-1-phenylpentane-1,4-dione + CO2
   enzyme:  (EC 2.2.1); 3-acetyloctanal synthase (EC 2.2.1.12)
   note: natural substrates
   ids: MetaCyc RXN-15773; BRENDA BS432331
8. pyruvate + (3E)-dec-3-en-2-one = (3S)-3-hexylhexane-2,5-dione + CO2
   enzyme:  (EC 2.2.1); 3-acetyloctanal synthase (EC 2.2.1.12)
   note: natural substrates
   ids: MetaCyc RXN-15771; BRENDA BS432336
9. 6-deoxy-6-sulfo-D-fructose + D-erythrose 4-phosphate = (2S)-3-sulfolactaldehyde + D-sedoheptulose 7-phosphate
   enzyme:  (EC 2.2.1); 6-deoxy-6-sulfo-D-fructose transaldolase (EC 2.2.1.14)
   note: natural substrates
   ids: MetaCyc RXN-22107; BRENDA BS459114
10. (S)-2-Acetolactate + Thiamin diphosphate <=> 2-(alpha-Hydroxyethyl)thiamine diphosphate + Pyruvate
   enzyme: acetolactate synthase (EC 2.2.1.6)
   note: TPP-dependent enzymatic reaction (see R00226), following after R00014; natural substrates
   ids: KEGG R04672; MetaCyc RXN-14037
11. 2-Acetolactate + Thiamin diphosphate <=> 2-(alpha-Hydroxyethyl)thiamine diphosphate + Pyruvate
   enzyme: acetolactate synthase (EC 2.2.1.6)
   note: TPP-dependent enzymatic reaction (see R00006), following after R00014; natural substrates
   ids: KEGG R03050
12. 2-Oxobutanoate + 2-(alpha-Hydroxyethyl)thiamine diphosphate <=> (S)-2-Aceto-2-hydroxybutanoate + Thiamin diphosphate
   enzyme: acetolactate synthase (EC 2.2.1.6)
   note: TPP-dependent enzymatic reaction (see R08648), following after R00014; natural substrates
   ids: KEGG R04673
13. D-Xylulose 5-phosphate + Thiamin diphosphate <=> alpha,beta-Dihydroxyethyl-TPP + D-Glyceraldehyde 3-phosphate
   enzyme: transketolase (EC 2.2.1.1); formaldehyde transketolase (EC 2.2.1.3)
   note: TPP-dependent enzyme (see R01440), subsequently R06862   TPP-dependent enzyme (see R01641), following after R06863; natural substrates
   ids: KEGG R06861
14. alpha,beta-Dihydroxyethyl-TPP + Formaldehyde <=> Thiamin diphosphate + Glycerone
   enzyme: formaldehyde transketolase (EC 2.2.1.3)
   note: TPP-dependent enzyme (see R01440), following after R06861; natural substrates
   ids: KEGG R06862
15. Sedoheptulose 7-phosphate + Thiamin diphosphate <=> alpha,beta-Dihydroxyethyl-TPP + D-Ribose 5-phosphate
   enzyme: transketolase (EC 2.2.1.1)
   note: TPP-dependent enzyme (see R01641), subsequently R06861; natural substrates
   ids: KEGG R06863
16. pyruvate + alpha,beta-unsaturated aldehyde + H+ = (3R,4E)-3-hydroxy-2-keto-alk-4-ene + CO2
   enzyme: 3-acetyloctanal synthase (EC 2.2.1.12)
   note: natural substrates
   ids: MetaCyc RXN-15766
17. pyruvate + alpha,beta-unsaturated carbonyl compound + H+ = CO2 + n-acetyl-(n-2)-oxo-compound
   enzyme: 3-acetyloctanal synthase (EC 2.2.1.12)
   note: natural substrates
   ids: MetaCyc RXN-15767
18. pyruvate + (E)-2-oxo-alk-3-ene + H+ = CO2 + (4S)-4-acetyl-2-oxo compound
   enzyme: 3-acetyloctanal synthase (EC 2.2.1.12)
   note: natural substrates
   ids: MetaCyc RXN-15768
19. pyruvate + trans-chalcone + H+ = (R)-1,3-diphenyl-pentane-1,4-dione + CO2
   enzyme: 3-acetyloctanal synthase (EC 2.2.1.12)
   note: natural substrates
   ids: MetaCyc RXN-15774
20. pyruvate + 2-oxobutyrate = 2-aceto-2-hydroxybutyrate + CO2
   enzyme: acetolactate synthase (EC 2.2.1.6)
   note: natural substrates
   ids: BRENDA BS386671
21. pyruvate + D-glyceraldehyde = 1-deoxy-D-xylulose + CO2
   enzyme: 1-deoxy-D-xylulose-5-phosphate synthase (EC 2.2.1.7)
   note: natural substrates
   ids: BRENDA BS260855
22. 2-oxobutyrate = 2-ethyl-2-hydroxy-3-oxopentanoate + CO2
   enzyme: acetolactate synthase (EC 2.2.1.6)
   note: natural substrates
   ids: BRENDA BS432598
23. glyceraldehyde 3-phosphate + D-glyceraldehyde 3-phosphate = D-xylulose 5-phosphate + D-xylulose 5-phosphate
   enzyme: transketolase (EC 2.2.1.1)
   note: natural substrates
   ids: BRENDA BS434668